Regulator: HSF1 (heat shock transcription factor 1)
Species: Homo sapiens
Database: CollecTRI2
Regulator class: DNA-binding transcription factor
Content: signed links from curated resources and from text mining of abstracts (ExTRI2); counts in brackets are statements of an increase or a decrease

Activated targets (186):
- ABCB4: ExTRI2; PMID 32457290
- ADCY6: ExTRI2 (2 up, 0 down); PMID 27643574
- ADH5: ExTRI2; PMID 34788615
- AKT1 (AKT serine/threonine kinase 1): ExTRI2 (4 up, 1 down); PMID 31569342, 37551169, 29285313, 14623809, 19021771, 24384723
- ANXA11: ExTRI2; PMID 36010849
- ATF3: ExTRI2, GEREDB (3 up, 2 down); PMID 20018623, 36010586, 22105779, 24167582
- ATG10: ExTRI2 (5 up, 0 down); PMID 36598250
- ATG12: ExTRI2 (2 up, 0 down); PMID 34780715
- ATG4B (autophagy related 4B cysteine peptidase): ExTRI2 (4 up, 0 down); PMID 28889000
- ATG5: ExTRI2 (2 up, 0 down); PMID 34780715
- ATG7: ExTRI2, TRRUST, NTNU Curated (8 up, 0 down); PMID 23386620, 28733114, 25905985, 30323972, 34085409
- AXL: ExTRI2; PMID 34203709
- BAG3: ExTRI2, HTRI, TRRUST, DoRothEA_A (18 up, 3 down); PMID 19006120, 20692357, 27922674, 33089486, 24130164, 33989081, 27777286, 23983126 and 6 more
- BAX (BCL2 associated X, apoptosis regulator): ExTRI2 (2 up, 0 down); PMID 30127907, 30127994, 22975350, 37506505, 20363884
- BCL2: ExTRI2 (4 up, 1 down); PMID 19179333, 30127907, 30127994, 37506505, 27777286, 22975350, 34203709, 17873279
- BCL2L1: ExTRI2 (2 up, 0 down); PMID 17873279, 19179333
- BCL6: ExTRI2 (2 up, 0 down); PMID 30777872
- BDNF: ExTRI2 (3 up, 0 down); PMID 36227087
- BTK: ExTRI2; PMID 26397138
- CACYBP: ExTRI2; PMID 29660399
- CALM1: ExTRI2; PMID 28246289
- CASP9: ExTRI2; PMID 31627188
- CBS: ExTRI2 (3 up, 0 down); PMID 38172561, 38051092
- CCNA2: ExTRI2; PMID 24043900
- CD274: ExTRI2 (4 up, 0 down); PMID 36482717, 31409638, 36200687
- CD69: ExTRI2 (2 up, 0 down); PMID 37064870
- CDC37: ExTRI2; PMID 32204513
- CDK4: ExTRI2 (3 up, 0 down); PMID 36700826, 37551169, 26397138
- CDK5RAP3: ExTRI2; PMID 33182370
- CDKN1A: ExTRI2, TRRUST (3 up, 3 down); PMID 20622894, 19295133, 18813348, 22975350, 18263706
- CLDN1: ExTRI2 (3 up, 0 down); PMID 26157141
- CLU: ExTRI2, GEREDB (10 up, 0 down); PMID 19353783, 16541486, 15313936, 21737488, 36316305, 36482717, 16336210, 22138303 and 4 more
- CRYAB: ExTRI2, GEREDB (12 up, 1 down); PMID 12356732, 9837746, 15706094, 20834230, 32377707, 27194715, 23264262, 19343786 and 3 more
- CTNNB1: ExTRI2 (4 up, 0 down); PMID 24954509, 27474884
- CXCL1 (C-X-C motif chemokine ligand 1): ExTRI2, CytReg; PMID 21266308
- CXCL2 (C-X-C motif chemokine ligand 2): ExTRI2, CytReg; PMID 21266308
- CXCL5: CytReg; PMID 21266308
- CXCL8: ExTRI2, CytReg (2 up, 0 down); PMID 21266308, 18367728, 36300571
- CYP11A1: ExTRI2; PMID 20045459
- DAPK1: ExTRI2; PMID 25380824
- DLEU1: ExTRI2 (2 up, 0 down); PMID 36878845
- DLG1: ExTRI2, NTNU Curated (5 up, 0 down); PMID 21232033
- DLG4: ExTRI2; PMID 34884918
- DMD: ExTRI2 (4 up, 0 down); PMID 25430510
- DNAJA2 (DnaJ heat shock protein family (Hsp40) member A2): ExTRI2; PMID 24092395
- DNAJA4: ExTRI2; PMID 26789234
- DNAJB1 (DnaJ heat shock protein family (Hsp40) member B1): ExTRI2, NTNU Curated (6 up, 1 down); PMID 22797943, 17873279, 23395854, 11719272, 37158601, 28439947, 24092395, 16644868
- DNAJB1P1: ExTRI2 (5 up, 0 down); PMID 24366665, 21459854, 35485710, 34572102, 23252346
- DNAJB8: ExTRI2 (2 up, 0 down); PMID 29316077
- DNAJB9: ExTRI2; PMID 21853144
- EGFR (epidermal growth factor receptor): ExTRI2; PMID 34203709
- EIF2AK3 (eukaryotic translation initiation factor 2 alpha kinase 3): ExTRI2; PMID 37937642
- EPM2A: ExTRI2; PMID 33639210
- ERBB2: ExTRI2; PMID 29799521
- FAM3A: ExTRI2; PMID 32279581
- FAS: ExTRI2, GEREDB, NTNU Curated (3 up, 0 down); PMID 20396959, 32119704
- FASLG: ExTRI2, NTNU Curated (3 up, 0 down); PMID 15611244, 20150914
- FGF1: ExTRI2; PMID 27638903
- FGFR1: ExTRI2; PMID 21745565
- FOXM1: ExTRI2, NTNU Curated (6 up, 0 down); PMID 23192351
- FOXO3: ExTRI2 (2 up, 0 down); PMID 29733381
- FOXP3: ExTRI2 (2 up, 0 down); PMID 37944754
- FOXP4: ExTRI2; PMID 34384787
- GABRA4: ExTRI2 (2 up, 0 down); PMID 18032669
- GAL: ExTRI2; PMID 9495283
- GLS: ExTRI2 (2 up, 0 down); PMID 35064898
- GPX4: ExTRI2 (4 up, 0 down); PMID 33098823
- GREB1: ExTRI2; PMID 31614463
- HBG1 (hemoglobin subunit gamma 1): ExTRI2 (2 up, 0 down); PMID 31874177, 24314748
- HIF1A: ExTRI2 (2 up, 0 down); PMID 19021771
- HMGCR: ExTRI2 (2 up, 0 down); PMID 37377039, 37937642
- HMOX1 (heme oxygenase 1): ExTRI2 (13 up, 7 down); PMID 30316516, 36203316, 34061198, 15618017, 17244614, 25199502, 25041185, 16125197
- HSBP1: ExTRI2; PMID 12724357
- HSD3B2: ExTRI2; PMID 20045459
- HSF2: ExTRI2, GEREDB (4 up, 1 down); PMID 8441385, 32607595, 21817109, 12813038
- HSP90AA1: ExTRI2, GEREDB (28 up, 3 down); PMID 17965413, 20045681, 15706094, 20668218, 23769970, 31522994, 22797943, 30127994 and 34 more
- HSP90AB1: ExTRI2 (2 up, 0 down); PMID 20353823, 21932106
- HSP90B2P: ExTRI2, NTNU Curated (28 up, 0 down); PMID 11820785, 15152009, 26251235, 14707147, 25560907, 24746225, 27273088, 30467350 and 22 more
- HSPA1A (heat shock protein family A (Hsp70) member 1A): ExTRI2, TRRUST, TFactS, NTNU Curated, Pavlidis2021, DoRothEA_A (58 up, 8 down); PMID 17897941, 20692357, 23212905, 23874968, 16460681, 22797943, 24041570, 1508207 and 52 more
- HSPA1B: ExTRI2, TRRUST, NTNU Curated, Pavlidis2021, DoRothEA_A (88 up, 4 down); PMID 20692357, 21085490, 24041570, 19776393, 18032669, 37714315, 19910575, 21053113 and 82 more
- HSPA4: ExTRI2, HTRI, TRRUST, NTNU Curated, DoRothEA_A (156 up, 11 down); PMID 1508207, 12813038, 23349863, 8114740, 8455624, 15777846, 16554822, 22940245 and 158 more
- HSPA4L: ExTRI2 (2 up, 0 down); PMID 9006898, 31899217
- HSPA5: ExTRI2 (3 up, 0 down); PMID 28678786, 21853144, 25608526
- HSPA6: ExTRI2, SIGNOR (3 up, 0 down); PMID 12813038, 28049024
- HSPA7 (heat shock protein family A (Hsp70) member 7 (pseudogene)): ExTRI2, GEREDB (5 up, 0 down); PMID 11162511, 8940068, 27206651, 16278678
- HSPA8: ExTRI2 (3 up, 0 down); PMID 21817109, 36745032, 16211252, 16050811
- HSPA9: ExTRI2; PMID 32302062
- HSPB1: ExTRI2 (48 up, 5 down); PMID 12097329, 27732059, 25728673, 17623484, 15706094, 31569342, 34067147, 26108999 and 38 more
- HSPB2: ExTRI2, GEREDB (8 up, 2 down); PMID 19221897, 31446614, 23538444, 20185824, 15183515, 25840992, 24412756, 37165174 and 2 more
- HSPB8: ExTRI2; PMID 31614463
- HSPD1: ExTRI2 (9 up, 0 down); PMID 24599545, 32302062, 37686660, 25051048, 27446282, 4708485, 10462506, 16125197 and 3 more
- HSPE1: ExTRI2; PMID 32302062, 37351671
- HSPH1: ExTRI2 (4 up, 0 down); PMID 24599545, 4708485, 21932106
- HTRA2: ExTRI2 (3 up, 0 down); PMID 26784188, 31627188
- HYPK: ExTRI2, NTNU Curated (7 up, 0 down); PMID 24465598, 24361604, 28955905
- ID1: ExTRI2; PMID 23723304
- IER5: ExTRI2 (3 up, 0 down); PMID 25816751, 25355627, 26754925
- IL10: ExTRI2, NTNU Curated (6 up, 0 down); PMID 22549481, 23321985
- IL6: ExTRI2, CytReg (8 up, 7 down); PMID 11893605, 15226319, 20018623, 17766920, 22105779, 23636453, 26872389, 22364742 and 5 more
- ITGB1: ExTRI2; PMID 14703944
- JUN: ExTRI2, TRRUST, NTNU Curated; PMID 24127737
- KCNA5: ExTRI2, GEREDB (3 up, 0 down); PMID 18502196, 30787218, 21232033
- KCNH2: ExTRI2; PMID 27761169
- KEAP1 (kelch like ECH associated protein 1): ExTRI2; PMID 22118669
- KLF4: ExTRI2; PMID 17278886
- LDHA: ExTRI2, TRRUST (5 up, 0 down); PMID 19668225, 28501492
- LHX4: ExTRI2; PMID 31614463
- MAP1LC3A (microtubule associated protein 1 light chain 3 alpha): ExTRI2 (3 up, 0 down); PMID 36598250
- MAPK1: ExTRI2 (2 up, 0 down); PMID 16855393
- MCL1: ExTRI2 (2 up, 0 down); PMID 34203709, 30055197
- MICA: ExTRI2, TRRUST (7 up, 0 down); PMID 19139882, 23902341, 22170063
- MICB: ExTRI2, TRRUST (3 up, 0 down); PMID 19139882, 25854583
- MIR135B: ExTRI2; PMID 25537516
- MIR145: ExTRI2; PMID 37261668
- MIR487A: ExTRI2; PMID 27827315
- MIR590: ExTRI2; PMID 37261668
- MITF: ExTRI2; PMID 24692538
- MMP11: ExTRI2 (2 up, 0 down); PMID 35700579
- MMP9: ExTRI2; PMID 25655795
- MT2A: ExTRI2 (3 up, 0 down); PMID 37797799
- MTOR: ExTRI2 (4 up, 0 down); PMID 32838807, 29730197
- MYC: ExTRI2 (2 up, 0 down); PMID 29207593, 37224019
- NAT1: ExTRI2, TRRUST, GEREDB, DoRothEA_A (6 up, 0 down); PMID 20176657
- NEAT1: ExTRI2; PMID 30305397, 35456403
- NEO1: ExTRI2; PMID 24930499
- NHLRC1: ExTRI2; PMID 33639210
- NOS2: ExTRI2 (7 up, 3 down); PMID 11024011, 26467650, 24296267, 16931608, 21192280
- NOTCH1 (notch receptor 1): ExTRI2; PMID 34504645
- NPHS1 (NPHS1 adhesion molecule, nephrin): ExTRI2; PMID 23829269
- NPHS2: ExTRI2; PMID 23829269
- NPY: ExTRI2; PMID 22347152
- NR3C1: ExTRI2; PMID 10862623
- OCLN: ExTRI2 (5 up, 0 down); PMID 18276783, 37506505
- PAGR1: ExTRI2; PMID 17427945
- PER2: ExTRI2 (2 up, 0 down); PMID 30480104, 24049733, 21915348
- PFKFB3: ExTRI2 (2 up, 0 down); PMID 34107992
- PHLDA1: ExTRI2, GEREDB (2 up, 0 down); PMID 17024176, 23063459, 31906015
- PLAT: ExTRI2 (5 up, 0 down); PMID 33296942, 18599869
- PLK1: ExTRI2; PMID 29067111
- PMAIP1: ExTRI2 (2 up, 0 down); PMID 31996779
- POLK: ExTRI2, TRRUST; PMID 22227292
- PPARG: ExTRI2 (2 up, 0 down); PMID 35248747, 35653605
- PPARGC1A: ExTRI2; PMID 35202821, 30941017, 34783017
- PRKAA2: ExTRI2; PMID 35950214, 31815039
- PRKCE: ExTRI2; PMID 31614463
- PRKDC: ExTRI2 (4 up, 0 down); PMID 24136149, 9325337, 7836414, 10329701
- PRL: ExTRI2; PMID 26513256
- PTGS2: ExTRI2, NTNU Curated (2 up, 0 down); PMID 22347460
- RAF1: ExTRI2; PMID 26397138
- RGS2 (regulator of G protein signaling 2): ExTRI2; PMID 23587726
- SDHC: ExTRI2; PMID 36245043
- SERF2: ExTRI2 (2 up, 0 down); PMID 28955905
- SERPINE1: ExTRI2, TRRUST (15 up, 1 down); PMID 17259369, 19401454, 18597060, 24496227, 20630999, 36927756, 16678833, 23511120 and 1 more
- SERPINH1: ExTRI2 (7 up, 1 down); PMID 11994473, 23587601, 31150929, 26239834, 16125197, 21932106
- SIRPA: ExTRI2 (5 up, 0 down); PMID 32141563
- SLC16A3: ExTRI2; PMID 24002609, 31497221
- SLC1A2: ExTRI2 (2 up, 0 down); PMID 21098017, 37439958
- SLC6A6 (solute carrier family 6 member 6): ExTRI2, NTNU Curated (3 up, 0 down); PMID 23180277
- SLTM: ExTRI2; PMID 34203709
- SNAI2: ExTRI2 (5 up, 0 down); PMID 24469056
- SNCA: ExTRI2; PMID 19609719
- SOX2: ExTRI2 (2 up, 0 down); PMID 28241425, 29316077
- SQSTM1: ExTRI2 (3 up, 1 down); PMID 24291777, 28887499, 30586869, 27846364
- STAR: ExTRI2 (2 up, 0 down); PMID 20045459
- STK11: ExTRI2; PMID 31040884
- SYT1 (synaptotagmin 1): ExTRI2 (4 up, 0 down); PMID 21816209
- TAF7: ExTRI2; PMID 30028080
- TCP1: ExTRI2; PMID 10561509
- TFRC: ExTRI2; PMID 33098823
- THBD: ExTRI2 (3 up, 0 down); PMID 18599869, 16678833
- THBS2: ExTRI2; PMID 33547159
- THBS4: ExTRI2; PMID 33407730
- TJP1: ExTRI2; PMID 37506505
- TLR2: ExTRI2; PMID 22042134
- TNFSF11: ExTRI2; PMID 14699143
- TP63: ExTRI2; PMID 36700826
- TRAP1: ExTRI2 (2 up, 0 down); PMID 10463600, 10462506
- TRPV1: ExTRI2, NTNU Curated (2 up, 0 down); PMID 22427437
- TXN: ExTRI2; PMID 9374530
- UBC: ExTRI2 (5 up, 0 down); PMID 30186748, 31261719
- VAMP2: ExTRI2 (2 up, 0 down); PMID 24376402
- VIM: ExTRI2 (2 up, 0 down); PMID 37894333, 37783225
- WWC1: ExTRI2; PMID 31614463
- XIAP: ExTRI2; PMID 30055197
- ZBP1: ExTRI2; PMID 35511979
- ZFAND2A (zinc finger AN1-type containing 2A): ExTRI2, NTNU Curated (6 up, 0 down); PMID 20185824, 24619424, 31540997

Repressed targets (91):
- ABCB1 (ATP binding cassette subfamily B member 1): ExTRI2, TRRUST (4 up, 12 down); PMID 10816597, 32457290, 22615365, 27131506, 16382149, 21784846
- AGER (advanced glycosylation end-product specific receptor): ExTRI2; PMID 33192536
- ALDH2 (aldehyde dehydrogenase 2 family member): ExTRI2 (2 up, 2 down); PMID 32626739
- APP (amyloid beta precursor protein): ExTRI2; PMID 30213552
- AR (androgen receptor): ExTRI2; PMID 23360996
- CASP1 (caspase 1): ExTRI2 (0 up, 3 down); PMID 27474884, 35720321, 32282939
- CASP3 (caspase 3): ExTRI2 (0 up, 2 down); PMID 34572102, 14623809, 21330448
- CCL2 (C-C motif chemokine ligand 2): ExTRI2 (0 up, 2 down); PMID 33381262
- CCL5 (C-C motif chemokine ligand 5): ExTRI2 (1 up, 3 down); PMID 37890164, 15226319
- CCNB1 (cyclin B1): ExTRI2; PMID 15152009
- CCR2 (C-C motif chemokine receptor 2): ExTRI2 (0 up, 2 down); PMID 33381262
- CDH1 (cadherin 1): ExTRI2 (1 up, 3 down); PMID 37894333, 27755964, 37506505, 37783225
- CSF1R (colony stimulating factor 1 receptor): ExTRI2, GEREDB (0 up, 5 down); PMID 11866474, 12468538
- CSF2 (colony stimulating factor 2): NTNU Curated; PMID 21455770
- CSF3 (colony stimulating factor 3): ExTRI2, CytReg (3 up, 3 down); PMID 21455770
- CYP7A1 (cytochrome P450 family 7 subfamily A member 1): ExTRI2 (0 up, 4 down); PMID 27131506
- DDIT3 (DNA damage inducible transcript 3): ExTRI2 (0 up, 4 down); PMID 34176092, 28678786, 29391353, 34572102
- DHRS2 (dehydrogenase/reductase 2): ExTRI2 (0 up, 2 down); PMID 29632240
- DNAJB6 (DnaJ heat shock protein family (Hsp40) member B6): ExTRI2 (0 up, 2 down); PMID 37584547, 37662379
- DUSP1 (dual specificity phosphatase 1): ExTRI2; PMID 15958526
- EDN1 (endothelin 1): ExTRI2; PMID 16678833
- EIF2A (eukaryotic translation initiation factor 2A): ExTRI2; PMID 34176092
- ESR1 (estrogen receptor 1): ExTRI2 (1 up, 1 down); PMID 33593922, 34783649
- FOS (Fos proto-oncogene, AP-1 transcription factor subunit): ExTRI2, NTNU Curated (3 up, 8 down); PMID 11026560, 9341107, 11189444, 12468538, 10328874, 36010586
- FTH1 (ferritin heavy chain 1): ExTRI2; PMID 33098823
- FUT4 (fucosyltransferase 4): ExTRI2, TRRUST (1 up, 1 down); PMID 23959823, 26427350
- GSDMD (gasdermin D): ExTRI2; PMID 32282939
- GUCA2B (guanylate cyclase activator 2B): TRRUST; PMID 22129966
- HDAC1 (histone deacetylase 1): ExTRI2; PMID 17049840
- HDAC2 (histone deacetylase 2): ExTRI2; PMID 17049840
- HMGB1 (high mobility group box 1): ExTRI2 (1 up, 7 down); PMID 31825792, 22246807, 28202124, 37506505, 30214576
- HSD17B6 (hydroxysteroid 17-beta dehydrogenase 6): ExTRI2, TRRUST; PMID 16278218, 17182004, 29247221
- HSF4 (heat shock transcription factor 4): ExTRI2; PMID 21817109
- HSPA2 (heat shock protein family A (Hsp70) member 2): ExTRI2 (2 up, 5 down); PMID 17397396, 17201064, 25601714
- HTT (huntingtin): ExTRI2 (1 up, 2 down); PMID 26634350, 28955905, 21785217
- IGF2R (insulin like growth factor 2 receptor): ExTRI2 (2 up, 4 down); PMID 27657062, 28383811, 31211784, 30450786, 28473244
- IL18 (interleukin 18): ExTRI2; PMID 32282939
- IL1B (interleukin 1 beta): ExTRI2, TRRUST, GOA, CytReg, NTNU Curated (3 up, 18 down); PMID 10328874, 8926278, 22467534, 11801594, 12468538, 24167582, 32282939, 37506505 and 4 more
- ITGAM (integrin subunit alpha M): ExTRI2; PMID 22753951
- LIF (LIF interleukin 6 family cytokine): ExTRI2 (1 up, 1 down); PMID 16306048
- MAPK8 (mitogen-activated protein kinase 8): ExTRI2 (1 up, 3 down); PMID 28202124, 22443056, 24296267, 20941531
- MAPT (microtubule associated protein tau): ExTRI2; PMID 14962978, 28678786
- MIR34A (microRNA 34a): ExTRI2 (0 up, 2 down); PMID 24123326
- MMP1 (matrix metallopeptidase 1): ExTRI2 (0 up, 2 down); PMID 12724357
- MTDH (metadherin): ExTRI2 (4 up, 1 down); PMID 33679132
- MYH7 (myosin heavy chain 7): ExTRI2 (0 up, 2 down); PMID 32626739, 29626503
- NAMPT (nicotinamide phosphoribosyltransferase): ExTRI2; PMID 28183717
- NFATC2 (nuclear factor of activated T cells 2): ExTRI2; PMID 37114961, 27084024
- NFIX (nuclear factor I X): ExTRI2, NTNU Curated (0 up, 4 down); PMID 19337383
- NLRP3 (NLR family pyrin domain containing 3): ExTRI2 (2 up, 7 down); PMID 35720321, 27474884, 36741074, 32282939, 36567560, 31673056
- NOS3 (nitric oxide synthase 3): ExTRI2 (2 up, 2 down); PMID 16678833, 29626503, 35061532
- NPPA (natriuretic peptide A): ExTRI2; PMID 29626503
- OLR1 (oxidized low density lipoprotein receptor 1): ExTRI2 (1 up, 1 down); PMID 25982096
- PDZD2 (PDZ domain containing 2): ExTRI2, GEREDB (2 up, 1 down); PMID 20834230, 19864465
- PECAM1 (platelet and endothelial cell adhesion molecule 1): ExTRI2 (1 up, 2 down); PMID 33679132, 29626503
- PGP (phosphoglycolate phosphatase): ExTRI2 (0 up, 5 down); PMID 22615365, 35583119, 21784846, 27131506
- PLAU (plasminogen activator, urokinase): ExTRI2 (0 up, 2 down); PMID 12724357
- POMC (proopiomelanocortin): ExTRI2 (2 up, 1 down); PMID 30995664
- POU5F1 (POU class 5 homeobox 1): ExTRI2 (0 up, 4 down); PMID 24090933
- PRKAB1 (protein kinase AMP-activated non-catalytic subunit beta 1): ExTRI2 (0 up, 3 down); PMID 31561952, 21723507
- PRLR (prolactin receptor): ExTRI2; PMID 26513256
- PROM2 (prominin 2): ExTRI2 (1 up, 1 down); PMID 19864465, 34223704
- RALBP1 (ralA binding protein 1): ExTRI2 (0 up, 3 down); PMID 18474607
- RB1 (RB transcriptional corepressor 1): ExTRI2; PMID 26352782
- RELA (RELA proto-oncogene, NF-kB subunit): ExTRI2, TRRUST; PMID 18689673, 23769970
- RICTOR (RPTOR independent companion of MTOR complex 2): ExTRI2 (2 up, 1 down); PMID 29059166
- RNF126 (ring finger protein 126): ExTRI2; PMID 28383811
- SELPLG (selectin P ligand): ExTRI2; PMID 22753951
- SESN3 (sestrin 3): ExTRI2, TRRUST, NTNU Curated (1 up, 2 down); PMID 23388456
- SFTPD (surfactant protein D): ExTRI2 (0 up, 2 down); PMID 34204112
- SIRT1 (sirtuin 1): ExTRI2; PMID 23519122
- SLC25A4 (solute carrier family 25 member 4): ExTRI2; PMID 12356732
- SLC26A4 (solute carrier family 26 member 4): ExTRI2, NTNU Curated (1 up, 2 down); PMID 24429828, 22129966
- SLC40A1 (solute carrier family 40 member 1): ExTRI2; PMID 33098823
- SMAD3 (SMAD family member 3): ExTRI2 (0 up, 2 down); PMID 28091697
- SNAI1 (snail family transcriptional repressor 1): ExTRI2 (1 up, 1 down); PMID 27755964, 31673056
- SOCS3 (suppressor of cytokine signaling 3): ExTRI2, NTNU Curated (1 up, 10 down); PMID 16706108, 29194340, 29017971
- SORBS2 (sorbin and SH3 domain containing 2): ExTRI2 (0 up, 3 down); PMID 29339121
- SPI1 (Spi-1 proto-oncogene): ExTRI2, GOA (1 up, 1 down); PMID 24504023, 37526438
- TARDBP (TAR DNA binding protein): ExTRI2 (0 up, 5 down); PMID 26936937, 28724966, 26994698, 35701899
- TGFB1 (transforming growth factor beta 1): ExTRI2; PMID 31545442
- THY1 (Thy-1 cell surface antigen): ExTRI2 (0 up, 2 down); PMID 32396525
- TNF (tumor necrosis factor): ExTRI2, TRRUST, CytReg, GEREDB, NTNU Curated (8 up, 20 down); PMID 18689673, 11734555, 20221720, 19846753, 22105779, 10734139, 20956571, 24196691 and 7 more
- TP53 (tumor protein p53): ExTRI2 (4 up, 4 down); PMID 30941017, 22975350, 25310819, 29799521, 26352782, 30480104, 23510323, 19343786 and 4 more
- TTR (transthyretin): ExTRI2, NTNU Curated (6 up, 1 down); PMID 24849358, 18485534
- VCL (vinculin): ExTRI2 (0 up, 2 down); PMID 25435429
- VEGFA (vascular endothelial growth factor A): ExTRI2 (1 up, 1 down); PMID 35217815, 29626503, 31930683
- VEGFC (vascular endothelial growth factor C): ExTRI2 (2 up, 1 down); PMID 33679132
- XAF1 (XIAP associated factor 1): ExTRI2, GEREDB, NTNU Curated (1 up, 7 down); PMID 18546582, 16303760, 17884799
- XBP1 (X-box binding protein 1): ExTRI2 (0 up, 2 down); PMID 27474884
- XPO1 (exportin 1): ExTRI2 (0 up, 3 down); PMID 36087493

Targets with no sign in the literature, given a positive sign by the database's default rules (65):
- AHSA1 (activator of HSP90 ATPase activity 1): ExTRI2; PMID 24451373
- AIFM1 (apoptosis inducing factor mitochondria associated 1): ExTRI2; PMID 22975350
- ALB (albumin): ExTRI2; PMID 8892761
- APAF1 (apoptotic peptidase activating factor 1): ExTRI2; PMID 22975350
- ARL6IP5 (ARF like GTPase 6 interacting protein 5): ExTRI2; PMID 16105456
- ASNS (asparagine synthetase (glutamine-hydrolyzing)): ExTRI2; PMID 22797943
- BACE1 (beta-secretase 1): ExTRI2; PMID 14701757
- BID (BH3 interacting domain death agonist): ExTRI2; PMID 22975350
- BMAL1 (basic helix-loop-helix ARNT like 1): ExTRI2; PMID 25789928
- BNIP3 (BCL2 interacting protein 3): ExTRI2; PMID 38048852
- CALB1 (calbindin 1): ExTRI2; PMID 27173427
- CCN2 (cellular communication network factor 2): ExTRI2; PMID 18599869
- CHORDC1 (cysteine and histidine rich domain containing 1): ExTRI2; PMID 20493909
- CRYGA (crystallin gamma A): TRRUST, NTNU Curated; PMID 19250318
- CRYGB (crystallin gamma B): TRRUST, NTNU Curated; PMID 19250318
- CSF2RB (colony stimulating factor 2 receptor subunit beta): ExTRI2; PMID 10438878
- CXCL3 (C-X-C motif chemokine ligand 3): ExTRI2; PMID 21266308
- DEDD2 (death effector domain containing 2): ExTRI2; PMID 23615731
- DGAT1 (diacylglycerol O-acyltransferase 1): ExTRI2; PMID 38048852
- DIABLO (diablo IAP-binding mitochondrial protein): ExTRI2; PMID 28482903
- DKK3 (dickkopf Wnt signaling pathway inhibitor 3): ExTRI2; PMID 30631061
- EGR4 (early growth response 4): ExTRI2; PMID 35326716
- ELAVL1 (ELAV like RNA binding protein 1): ExTRI2; PMID 28951485, 22215620, 24954509
- EVI5 (ecotropic viral integration site 5): ExTRI2; PMID 25537516
- FAM3C (FAM3 metabolism regulating signaling molecule C): ExTRI2; PMID 30887707
- FKBP4 (FKBP prolyl isomerase 4): ExTRI2, TRRUST; PMID 20692357
- FN1 (fibronectin 1): ExTRI2; PMID 29247221
- GADD45B (growth arrest and DNA damage inducible beta): ExTRI2; PMID 29037961
- HBB (hemoglobin subunit beta): ExTRI2; PMID 31874177
- HLA-G (major histocompatibility complex, class I, G): ExTRI2, TRRUST; PMID 11005379
- HNRNPA2B1 (heterogeneous nuclear ribonucleoprotein A2/B1): ExTRI2; PMID 35247329
- HOPX (HOP homeobox): TRRUST; PMID 22669480
- HPN (hepsin): ExTRI2; PMID 33461973
- HSP90AA2P (heat shock protein 90 alpha family class A member 2, pseudogene): NTNU Curated; PMID 11423545
- IL2RB (interleukin 2 receptor subunit beta): ExTRI2; PMID 10438878
- KIF14 (kinesin family member 14): ExTRI2; PMID 24626475
- KLF5 (KLF transcription factor 5): ExTRI2; PMID 32943987
- LAMB3 (laminin subunit beta 3): ExTRI2; PMID 29247221
- LEFTY2 (left-right determination factor 2): GEREDB; PMID 12646161
- LRP1B (LDL receptor related protein 1B): ExTRI2; PMID 33324588
- MAP3K14 (mitogen-activated protein kinase kinase kinase 14): TRRUST; PMID 19381566
- MIF (macrophage migration inhibitory factor): ExTRI2; PMID 30127907, 30127994, 24384723
- MIR208B (microRNA 208b): ExTRI2; PMID 27084024
- MIR432 (microRNA 432): ExTRI2; PMID 25280995
- MYF5 (myogenic factor 5): ExTRI2; PMID 16424610
- NFKB1 (nuclear factor kappa B subunit 1): TRRUST; PMID 18689673
- OSCP1 (organic solute carrier partner 1): ExTRI2; PMID 21803736
- PDGFB (platelet derived growth factor subunit B): ExTRI2; PMID 10438878
- PHB1 (prohibitin 1): ExTRI2; PMID 21155232
- PLIN2 (perilipin 2): ExTRI2; PMID 38048852
- PSEN1 (presenilin 1): ExTRI2; PMID 27177724
- PSEN2 (presenilin 2): ExTRI2; PMID 27177724
- PTGES3 (prostaglandin E synthase 3): ExTRI2; PMID 37409787
- PVT1 (Pvt1 oncogene): ExTRI2; PMID 26928440
- RBMS3 (RNA binding motif single stranded interacting protein 3): ExTRI2; PMID 28951485
- RECK (reversion inducing cysteine rich protein with kazal motifs): ExTRI2; PMID 25537516
- RPS6KB1 (ribosomal protein S6 kinase B1): ExTRI2; PMID 31744878
- SLC16A1 (solute carrier family 16 member 1): ExTRI2; PMID 31497221
- SLC1A5 (solute carrier family 1 member 5): ExTRI2; PMID 36010849
- SLC22A5 (solute carrier family 22 member 5): ExTRI2, GEREDB; PMID 17884651
- STIP1 (stress induced phosphoprotein 1): ExTRI2, TRRUST; PMID 20692357, 22669480
- SUGT1 (SGT1 assembly cochaperone of MIS12 kinetochore complex): ExTRI2; PMID 18358234
- UBB (ubiquitin B): ExTRI2, TRRUST; PMID 20692357
- WT1 (WT1 transcription factor): ExTRI2; PMID 23829269
- YBX1 (Y-box binding protein 1): ExTRI2; PMID 37261668
